Curated chemical-gene interactions, Comparative Toxicogenomics Database
Organism: Homo sapiens

The compound results in decreased activity of protein:
- TRPV1 (PMID 30713602)

Effects on cell and tissue processes:
- the compound inhibits the reaction [Cannabidiol results in increased positive regulation of apoptotic process], in Neural Stem Cells, Cell Line, Tumor (PMID 30713602)

Compound: 1-(3-(trifluoromethyl)pyridin-2-yl)-N-(4-(trifluoromethylsulfonyl)phenyl)-1,2,3,6-tetrahydropyridine-4-carboxamide (MeSH C514211)
